MNXR162110: Phospholipase D (20:5(5Z,8Z,11Z,14Z,17Z)/14:0) (phosphatidylcholine)

Reaction: 1-5,8,11,14,17-eicosapentaenoyl-2-tetradecanoyl-sn-glycerol-3-phosphate (MNXM1093572) + choline (MNXM90) = Phosphatidylcholine(20:5(5Z,8Z,11Z,14Z,17Z)/14:0) (MNXM1093793) + H2O (WATER)
Not balanced or not checked.
Compounds:
- 1-5,8,11,14,17-eicosapentaenoyl-2-tetradecanoyl-sn-glycerol-3-phosphate (MNXM1093572; biggM:pa205n3140)
- choline (MNXM90; chebi:15354), C5H14NO, charge 1, SMILES C[N+](C)(C)CCO
- Phosphatidylcholine(20:5(5Z,8Z,11Z,14Z,17Z)/14:0) (MNXM1093793; biggM:pc205n3140)
- H2O (WATER; mnx:WATER), H2O, charge 0, SMILES [H]O[H]

The same reaction in each source database:
- BiGG PLDPC_EPA_MYRS_c (Phospholipase D (20:5(5Z,8Z,11Z,14Z,17Z)/14:0) (phosphatidylcholine)): Choline C5H14NO + H+ + 1-5,8,11,14,17-eicosapentaenoyl-2-tetradecanoyl-sn-glycerol-3-phosphate = H2O H2O + Phosphatidylcholine(20:5(5Z,8Z,11Z,14Z,17Z)/14:0)
